MNXR144370: ribonucleoside-triphosphate reductase (thioredoxin)

Reaction: CMP (MNXM1103302) + dihydrolipoic acid (MNXM1370824) = (R)-lipoate (MNXM1371179) + H(+) (MNXM1) + dCMP (MNXM266) + H2O (WATER)
Mass and charge balanced.
Compounds:
- CMP (MNXM1103302; chebi:60377), C9H12N3O8P, charge -2, SMILES NC1=NC(=O)N([C@@H]2O[C@H](COP(=O)([O-])[O-])[C@@H](O)[C@H]2O)C=C1
- dihydrolipoic acid (MNXM1370824; chebi:18047), C8H16O2S2, charge 0, SMILES O=C(O)CCCCC(S)CCS
- (R)-lipoate (MNXM1371179; chebi:83088), C8H13O2S2, charge -1, SMILES O=C([O-])CCCC[C@@H]1CCSS1
- H(+) (MNXM1; mnx:PROTON), H, charge 1, SMILES [H+]
- dCMP (MNXM266; chebi:57566), C9H12N3O7P, charge -2, SMILES NC1=NC(=O)N([C@H]2C[C@H](O)[C@@H](COP(=O)([O-])[O-])O2)C=C1
- H2O (WATER; mnx:WATER), H2O, charge 0, SMILES [H]O[H]
EC numbers: 1.17.4.2 (ribonucleoside-triphosphate reductase (thioredoxin))

The same reaction in each source database:
- SABIO-RK 12185: CMP + Dihydrolipoate = H2O + dCMP + Lipoate
